Redox regulation of the insulin signalling pathway
Redox regulation of the insulin signalling pathway. Claudia Lennicke, et al. Redox Biol. 2021 Jun;42:101964. PMC8113030, F2

Mechanisms of redox signalling. Activation of growth factors leads to the induction of superoxide anion (O2•–) formation by NOX enzymes, which is subsequently converted to H2O2 catalysed by extracellular SOD3. H2O2 enters cells by facilitated passive diffusion via aquaporins, which results in a localised intracellular H2O2 burst. Alternatively, superoxide is generated in mitochondria as a by-product of respiratory metabolism and converted to H2O2 by SOD2 in the matrix. The reactivity of H2O2 with antioxidant enzymes such as peroxiredoxins (Prx) is several orders of magnitude higher than towards the thiol of a ‘normal’ target protein. Therefore, several models have been proposed to explain how redox modifications of target proteins are possible. The target protein is located in close proximity to the site of H2O2 formation, enabling close-range direct oxidation (1). In the redox relay model, a highly reactive sensor, e.g. Prx, acts as a redox messenger protein, transmitting the oxidation to a subsequent target cysteine, which allows longer-range signalling (2). The reactivity of H2O2 can be enhanced by interaction with cellular bicarbonate (HCO3−) to form the highly reactive peroxymonocarbonate anion (HCO4−), that can directly oxidise the target (3).
